Organism: Escherichia coli K-12

Subunits:
Hydrogenase-1 small chain (hyaA, UniProt P69739), 4 copies, EC 1.12.99.6. Involved in NADH dehydrogenase (ubiquinone) activity. This is one of three E.coli hydrogenases synthesized in response to different physiological conditions. HYD1 is believed to have a role in hydrogen cycling during fermentative growth.
Hydrogenase-1 large chain (hyaB, UniProt P0ACD8), 4 copies, EC 1.12.99.6. Involved in nickel cation binding. This is one of three E.coli hydrogenases synthesized in response to different physiological conditions. HYD1 is believed to have a role in hydrogen cycling during fermentative growth.
Probable Ni/Fe-hydrogenase 1 B-type cytochrome subunit (hyaC, UniProt P0AAM1), 2 copies. Involved in electron carrier activity. Probable b-type cytochrome.

Transport:
Hydrogen Ion [Periplasmic Space] + Electron [Inner Membrane] + 2 Hydrogen Ion [Cytosol] + menaquinone-8 [Inner Membrane] => Menaquinol 8 [Inner Membrane] + Hydrogen Ion [Periplasmic Space]; enzyme in Inner Membrane

Enzyme or complex: hydrogenase 1, oxygen tolerant hydrogenase